Pathway figure: Metabolism, pharmacokinetics and selected pharmacodynamic effects of codeine following a single oral administration to horses
Paper: Metabolism, pharmacokinetics and selected pharmacodynamic effects of codeine following a single oral administration to horses. Sophie R Gretler, et al. Vet Anaesth Analg. ;47(5):694-704. PMC7872472, F1
Text mining of the figure suggests these Homo sapiens genes: UGT2B7, CYP3A4, CYP2D6

Caption: Metabolic pathway of codeine in horses. Enzymes in humans are in regular font, enzymes in horses in bold italic.
